MNXR123494: trans-delta2-cis-delta5-C24:2-[acyl-carrier protein] reductase (NADH, B-specific)

Reaction: NADH + O-[S-(2E,5Z-tetracosadienoylpantetheine)-4'-phosphoryl]-L-serine residue + H(+) = O-[S-(5Z-tetracosenoylpantetheine)-4'-phosphoryl]-L-serine residue + NAD(+)
Mass and charge balanced.
EC numbers: 1.3.1.10 (enoyl-[acyl-carrier-protein] reductase (NADPH, Si-specific)); 1.3.1.118 (meromycolic acid enoyl-[acyl-carrier-protein] reductase)

The same reaction in each source database:
- MetaCyc RXN1G-171 (trans-delta2-cis-delta5-C24:2-[acyl-carrier protein] reductase (NADH, B-specific)): a (5Z)-tetracos-5-enoyl-[acp] + NAD+ <= a (2E,5Z)-tetracosa-2,5-dienoyl-[acp] + NADH + H+
- ModelSEED rxn26577 (trans-delta2-cis-delta5-C24:2-[acyl-carrier protein] reductase (NADH, B-specific); RXN1G-171.c): NADH + H+ + a trans-delta2-cis-delta5-C24:2-[acp] = NAD + a cis-delta5-C24:1-[acp]
- ModelSEED rxn38571 (trans-delta2-cis-delta5-C24:2-[acyl-carrier protein] reductase (NADH, B-specific); RXN1G-171.d): NADH + H+ + a trans-delta2-cis-delta5-C24:2-[acp] = NAD + a cis-delta5-C24:1-[acp]
